Regulated entity: PCK1
Type: protein
Organism: Homo sapiens
Identifier: P35558
Protein name: Phosphoenolpyruvate carboxykinase, cytosolic [GTP]

Curated causal relations that act on it:
1. SIRT2 (NAD-dependent protein deacetylase sirtuin-2) stabilizes PCK1 by deacetylation at Lys71 (GILRRLKkYDNCWLA), Lys70 (EGILRRLkKYDNCWL), Lys594 (KEVEDIEkYLEDQVN).
  Evidence (PMID 21726808; Homo sapiens, HEK-293 cell): Conversely, SIRT2 deacetylates and stabilizes PEPCK1. Furthermore, coexpression of P300 increased acetylation levels of wild-type PEPCK1, but not PEPCK13K/R, indicating that P300 acts on these lysine residues of PEPCK1
2. CRTC2 (CREB-regulated transcription coactivator 2) up-regulates the quantity of PCK1 by transcriptional regulation.
  Evidence (PMID 26652733; Homo sapiens): These results reveal that CRTC2 plays an essential role in the regulation of hepatic gluconeogenesis through coordinated regulation of the glucocorticoid/GR- and glucagon/CREB-signaling pathways on the key genes G6P and PEPCK.
3. FOXO (protein family: FOXO6, FOXO3, FOXO4, FOXO1) increases the expression of PCK1 by transcriptional regulation.
  Evidence (PMID 22521266; Homo sapiens): Phosphorylated foxo1 is inactive and retained in the cytosol. Mkp-3 mediated dephosphorylation activates foxo1 and subsequentially promotes its nuclear translocation and binding to the promoters of gluconeogenic genes, such as phosphoenolpyruvate carboxykinase (pepck) and glucose-6-phosphatase (g6pase).
4. FOXO1 (Forkhead box protein O1) increases the expression of PCK1 by transcriptional regulation.
  Evidence (PMID 22521266; Homo sapiens): Phosphorylated foxo1 is inactive and retained in the cytosol. Mkp-3 mediated dephosphorylation activates foxo1 and subsequentially promotes its nuclear translocation and binding to the promoters of gluconeogenic genes, such as phosphoenolpyruvate carboxykinase (pepck) and glucose-6-phosphatase (g6pase).
5. HNF4A (Hepatocyte nuclear factor 4-alpha) increases the expression of PCK1 by transcriptional regulation (indirect).
  Evidence (PMID 20577053; Homo sapiens): Pgc1alfa is thought to mediate transcription downstream of the nuclear receptor hepatocyte nuclear factor 4alfa (hnf4alfa) and the transcription factor foxo1 in the promoters of key gluconeogenic enzymes, including glucose-6-phosphatase (g6pase) and phosphoenolpyruvate carboxylase (pepck)
  Evidence (PMID 16308421; Homo sapiens): Pgc1alfa is thought to mediate transcription downstream of the nuclear receptor hepatocyte nuclear factor 4alfa (hnf4alfa) and the transcription factor foxo1 in the promoters of key gluconeogenic enzymes, including glucose-6-phosphatase (g6pase) and phosphoenolpyruvate carboxylase (pepck)
6. NR3C1 (Glucocorticoid receptor) up-regulates the quantity of PCK1 by transcriptional regulation (indirect).
  Evidence (PMID 26652733; Homo sapiens): These results reveal that CRTC2 plays an essential role in the regulation of hepatic gluconeogenesis through coordinated regulation of the glucocorticoid/GR- and glucagon/CREB-signaling pathways on the key genes G6P and PEPCK.
  Evidence (PMID 11069927; Rattus norvegicus): In the liver, glucocorticoids induce a 10-15-fold increase in the rate of transcription of the phosphoenolpyruvate carboxykinase (PEPCK) gene, which encodes a key gluconeogenic enzyme
7. ZBTB46 (Zinc finger and BTB domain-containing protein 46) increases the expression of PCK1 by transcriptional regulation.
  Evidence (PMID 30962287; Homo sapiens, pancreatic cancer cell): We identified LIF/ZBTB46 signalling as a key promoter of metabolic reprogramming and NE differentiation of PCa cells through interactions with PCK1. We showed that ZBTB46 directly upregulates the expression of PCK1 and NE marker gene through activation of LIF signalling.
8. metformin (chemical) down-regulates the quantity of PCK1 (indirect).
  Evidence (PMID 17909097; Homo sapiens): In this study, we found that metformin increased shp gene expression via ampk activation and inhibited the expression of the hepatic gluconeogenic genes pepck and g6pase via upregulation of shp.
9. BAG6 (Large proline-rich protein BAG6) destabilizes PCK1 by acetylation.
  Evidence (PMID 21726808; Homo sapiens, HEK-293 cell): These results indicate that BAT3 and P300 can both exist in the PEPCK1 protein complex, suggesting the possibility that BAT3 could be an enhancer of PEPCK1 acetylation.   indicating a synergistic effect of BAT3 and P300 to promote PEPCK1 acetylation.
10. EP300 (Histone acetyltransferase p300) destabilizes PCK1 by acetylation at Lys71 (GILRRLKkYDNCWLA), Lys594 (KEVEDIEkYLEDQVN), Lys70 (EGILRRLkKYDNCWL).
  Evidence (PMID 21726808; Homo sapiens, HEK-293 cell): Acetylation Regulates Gluconeogenesis by Promoting PEPCK1 Degradation via Recruiting the UBR5 Ubiquitin Ligase P300 Acetylates and Destabilizes PEPCK1 Furthermore, coexpression of P300 increased acetylation levels of wild-type PEPCK1, but not PEPCK13K/R, indicating that P300 acts on these lysine residues of PEPCK1
11. ZNF692 (Zinc finger protein 692) represses the expression of PCK1 by transcriptional regulation (indirect).
  Evidence (PMID 17097062; Homo sapiens): In this study, we demonstrate that a newly identified transcription factor, arebp, is a novel target of ampk. Arebps function is to repress transcription of the pepck gene upon phosphorylation by ampk.
12. UBR5 (E3 ubiquitin-protein ligase UBR5) destabilizes PCK1 by ubiquitination.
  Evidence (PMID 21726808; Homo sapiens, HEK-293 cell): Acetylation Regulates Gluconeogenesis by Promoting PEPCK1 Degradation via Recruiting the UBR5 Ubiquitin Ligase  UBR5 ubiquitinates the acetylated PEPCK1